EC 1.3.1.9: enoyl-[acyl-carrier-protein] reductase (NADH) (BRENDA) (part 7 of 14)
Ki in Plasmodium falciparum: 0.00000003 mM for triclosan (25°C, pH 7.4) [Kapoor 2004b]; 0.00000057 mM for triclosan (25°C, pH 7.4, A217G mutant) [Kapoor 2004b]; 0.0000015 mM for triclosan (25°C, pH 7.4, N218D mutant) [Kapoor 2004b]; 0.0000021 mM for triclosan (25°C, pH 7.4, N218A mutant) [Kapoor 2004b]; 0.0000063 mM for triclosan (25°C, pH 7.4, F368I mutant) [Kapoor 2004b]; 0.0000072 mM for triclosan (25°C, pH 7.4, F368A mutant) [Kapoor 2004b]; 0.0000093 mM for triclosan (25°C, pH 7.4, M281A mutant) [Kapoor 2004b]; 0.00001 mM for triclosan (25°C, pH 7.4, M281T mutant) [Kapoor 2004b]; 0.00023 mM for triclosan (25°C, pH 7.4, A217V mutant) [Kapoor 2004b]; 0.00009 mM for triclosan [Chhibber 2006]; 0.00013 mM for 3-formyl-2-phenoxy phenol [Chhibber 2006]; 0.00018 mM for 4-(2',4'-dichlorophenoxy)-3-hydroxybenzaldehyde [Chhibber 2006]; 0.00021 mM for 4-(2',4'-dichlorophenoxy)-3-hydroxybenzoic acid [Chhibber 2006]; 0.00032 mM for 4-(2',4'-dichlorophenoxy)-3-hydroxybenzylchloride [Chhibber 2006]; 0.00038 mM for 4-(2',4'-dichlorophenoxy)-3-hydroxybenzyl alcohol [Chhibber 2006]; 0.00004 mM for acetoacetyl-CoA ((-)-catechin gallate) [Tasdemir 2006]; 0.0021 mM for acetoacetyl-CoA (luteolin) [Tasdemir 2006]; 0.0000106 mM for epigallocatechin gallate (epigallocatechin gallate with triclosan) [Banerjee 2008]; 0.000084 mM for epigallocatechin gallate [Banerjee 2008]; 0.00005 mM for triclosan [Frecer 2009]; 0.000096 mM for 2-(2'-amino-4'-chloro-phenoxy)-5-chloro-phenol (versus NADP+, pH 7.5, 25°C) [Kapoor 2009]; 0.000104 mM for 2-(2'-amino-4'-chloro-phenoxy)-5-chloro-phenol (versus crotonoyl-CoA-[acyl-carrier protein], pH 7.5, 25°C) [Kapoor 2009]; 0.04 mM for pentacyano (isoniazid)ferrate-II (pH 7.5, 25°C) [de Medeiros 2011]; 0.0001 mM for 2-(2-amino-4-chlorophenoxy)-5-chlorophenol (pH not specified in the publication, temperature not specified in the publication) [Maity 2010]; 0.00013 mM for 3-hydroxy-4-phenoxybenzaldehyde (pH not specified in the publication, temperature not specified in the publication) [Maity 2010]; 0.00018 mM for 4-(2,4-dichlorophenoxy)-3-hydroxybenzaldehyde (pH not specified in the publication, temperature not specified in the publication) [Maity 2010]; 0.000018 mM for 3-bromo-N-(4-fluorobenzyl)-1-benzothiophene-2-carboxamide (substrate NADH, pH not specified in the publication, temperature not specified in the publication) [Banerjee 2011]; 0.000091 mM for 3-bromo-N-(4-fluorobenzyl)-1-benzothiophene-2-carboxamide (substrate crotonyl-CoA, pH not specified in the publication, temperature not specified in the publication) [Banerjee 2011]
Ki in Plasmodium falciparum: 0.000025 mM for triclosan (wild-type, substrate NADH, pH not specified in the publication, temperature not specified in the publication) [Maity 2011]; 0.000028 mM for triclosan (wild-type, substrate NAD+, pH not specified in the publication, temperature not specified in the publication) [Maity 2011]
IC50 in Plasmodium falciparum: 0.0002 mM for triclosan (inhibitory activity with recombinant purified protein, IC50: 0.00020 mM) [Chhibber 2006]; 0.00028 mM for 3-formyl-2-phenoxy phenol (inhibitory activity with recombinant purified protein, inhibitory activity with recombinant purified protein, IC50: 0.00028 mM) [Chhibber 2006]; 0.00038 mM for 4-(2',4'-dichlorophenoxy)-3-hydroxybenzaldehyde (inhibitory activity with recombinant purified protein, IC50: 0.00038 mM) [Chhibber 2006]; 0.00056 mM for 4-(2',4'-dichlorophenoxy)-3-hydroxybenzoic acid (inhibitory activity with recombinant purified protein, IC50: 0.00056 mM) [Chhibber 2006]; 0.0007 mM for 4-(2',4'-dichlorophenoxy)-3-hydroxybenzylchloride (inhibitory activity with recombinant purified protein, IC50: 0.00070 mM) [Chhibber 2006]; 0.0008 mM for triclosan (inhibitory activity on cultures of Plasmodium falciparum, IC50: 0.00080 mM) [Chhibber 2006]; 0.0008 mM for 4-(2',4'-dichlorophenoxy)-3-hydroxybenzyl alcohol (inhibitory activity with recombinant purified protein, IC50: 0.00080 mM) [Chhibber 2006]; 0.0148 mM for 4-(2',4'-dichlorophenoxy)-3-hydroxybenzyl alcohol (inhibitory activity on cultures of Plasmodium falciparum, IC50: 0.01480 mM) [Chhibber 2006]; 0.02084 mM for 4-(2',4'-dichlorophenoxy)-3-hydroxybenzaldehyde (inhibitory activity on cultures of Plasmodium falciparum, IC50: 0.02084 mM) [Chhibber 2006]; 0.02549 mM for 4-(2',4'-dichlorophenoxy)-3-hydroxybenzylchloride (inhibitory activity on cultures of Plasmodium falciparum, IC50: 0.02549 mM) [Chhibber 2006]; 0.03471 mM for 4-(2',4'-dinitrophenoxy)-3-hydroxybenzaldehyde (inhibitory activity on cultures of Plasmodium falciparum, IC50: 0.03471 mM) [Chhibber 2006]; 0.07459 mM for 4-(2',4'-dinitrophenoxy)-3-hydroxybenzaldehyde (inhibitory activity with recombinant purified protein, IC50: 0.07459 mM) [Chhibber 2006]; 0.07708 mM for 3-formyl-2-phenoxy phenol (inhibitory activity with recombinant purified protein, inhibitory activity on cultures of Plasmodium falciparum, IC50: 0.07708 mM) [Chhibber 2006]; 0.08457 mM for 4-(2',4'-dinitrophenoxy)-3-hydroxybenzoic acid (inhibitory activity with recombinant purified protein, IC50: 0.08457 mM) [Chhibber 2006]; 0.08524 mM for 3-hydroxy-4-phenoxy benzyl alcohol (inhibitory activity on cultures of Plasmodium falciparum, IC50: 0.08524 mM) [Chhibber 2006]; 0.1 mM for 3-hydroxy-4-phenoxy benzyl alcohol (inhibitory activity with recombinant purified protein, IC50: higher than 0.100 mM) [Chhibber 2006]; 0.1 mM for 3-hydroxy-4-phenoxy benzoic acid (inhibitory activity with recombinant purified protein, IC50: higher than 0.100 mM) [Chhibber 2006]
IC50 in Plasmodium falciparum: 0.16072 mM for 4-(2',4'-dichlorophenoxy)-3-hydroxybenzoic acid (inhibitory activity on cultures of Plasmodium falciparum, IC50: 0.16072 mM) [Chhibber 2006]; 0.79627 mM for 3-hydroxy-4-phenoxy benzoic acid (inhibitory activity on cultures of Plasmodium falciparum, IC50: 0.79627 mM) [Chhibber 2006]; 0.0002 mM for (-)-epigallocatechin gallate (IC 50: 0.2 microM) [Tasdemir 2006]; 0.0002 mM for (-)-epicatechin gallate (IC50: 0.2 microM) [Tasdemir 2006]; 0.0003 mM for (-)-catechin gallate (IC50: 0.3 microM) [Tasdemir 2006]; 0.0004 mM for myricetin (IC50: 0.4 microM) [Tasdemir 2006]; 0.0005 mM for (-)-gallocatechin gallate (IC50: 0.5 microM) [Tasdemir 2006]; 0.001 mM for fisetin (IC50: 1 microM) [Tasdemir 2006]; 0.0015 mM for quercetin (IC50: 1.5 microM) [Tasdemir 2006]; 0.002 mM for luteolin (IC50: 2 microM) [Tasdemir 2006]; 0.005 mM for morin (IC50: 5 microM) [Tasdemir 2006]; 0.005 mM for isorhamnetin (IC50: 5 microM) [Tasdemir 2006]; 0.01 mM for 3,7-dihydroxy-flavone (IC50: 10 microM) [Tasdemir 2006]; 0.02 mM for kaempferol (IC50: 20 microM) [Tasdemir 2006]; 0.05 mM for apigenin (IC50: 50 microM) [Tasdemir 2006]; 0.000038 mM for 4-(2,4-dichlorophenoxy)-4'-fluorobiphenyl-3-ol [Freundlich 2007]; 0.000049 mM for 4-(2,4-dichlorophenoxy)-3-hydroxybenzonitrile [Freundlich 2007]; 0.000071 mM for 5-benzyl-2-(2,4-dichlorophenoxy)phenol [Freundlich 2007]; 0.000073 mM for triclosan [Freundlich 2007, Frecer 2009]; 0.000076 mM for 2-(2,4-dichlorophenoxy)-5-(2-phenylethyl)phenol [Freundlich 2007, Frecer 2009]; 0.00011 mM for 2-(2,4-dichlorophenoxy)-5-ethylphenol [Freundlich 2007]; 0.00012 mM for 2-(2,4-dichlorophenoxy)-5-(2-ethylbutyl)phenol [Freundlich 2007]; 0.00014 mM for 4-(2,4-dichlorophenoxy)biphenyl-3-ol [Freundlich 2007]; 0.00018 mM for 2-(2,4-dichlorophenoxy)-5-(2-methylpropyl)phenol [Freundlich 2007]; 0.00019 mM for 4-(2,4-dichlorophenoxy)-4'-methylbiphenyl-3-ol [Freundlich 2007]; 0.0002 mM for 2-(2,4-dichlorophenoxy)-5-methylphenol [Freundlich 2007]; 0.00021 mM for 2-(2,4-dichlorophenoxy)-5-propylphenol [Freundlich 2007]; 0.00023 mM for 4-(2,4-dichlorophenoxy)-3'-methylbiphenyl-3-ol [Freundlich 2007]; 0.00029 mM for 2-(2,4-dichlorophenoxy)-5-(2-methylbutyl)phenol [Freundlich 2007]; 0.00041 mM for 3-chloro-4-[(3-hydroxy-2'-methylbiphenyl-4-yl)oxy]benzonitrile [Freundlich 2007]; 0.00044 mM for 4-(2,4-dichlorophenoxy)-2'-methylbiphenyl-3-ol [Freundlich 2007]; 0.00044 mM for 2-(2,4-dichlorophenoxy)-5-(3-phenylpropyl)phenol [Freundlich 2007]
IC50 in Plasmodium falciparum: 0.00048 mM for 5-butyl-2-(2,4-dichlorophenoxy)phenol [Freundlich 2007]; 0.00053 mM for 3-chloro-4-[2-hydroxy-4-(pyridin-4-ylmethyl)phenoxy]benzonitrile [Freundlich 2007]; 0.00053 mM for 5-(cyclohexylmethyl)-2-(2,4-dichlorophenoxy)phenol [Freundlich 2007]; 0.00064 mM for 2-(2,4-dichlorophenoxy)-5-(pyridin-2-ylmethyl)phenol [Freundlich 2007]; 0.0007 mM for 3-chloro-4-(2-hydroxy-4-pyridin-2-ylphenoxy)benzonitrile [Freundlich 2007]; 0.00084 mM for 2-(2,4-dichlorophenoxy)-5-(pyridin-3-ylmethyl)phenol [Freundlich 2007]; 0.0028 mM for 3-chloro-4-(2-hydroxy-4-pyridin-4-ylphenoxy)benzonitrile [Freundlich 2007]; 0.021 mM for 4-(2,4-dichlorophenoxy)-3-hydroxybenzamide [Freundlich 2007]; 0.033 mM for 2-(2,4-dichlorophenoxy)-5-pyridin-3-ylphenol [Freundlich 2007]; 0.1 mM for 4-(2,4-dichlorophenoxy)-3-hydroxybenzoic acid [Freundlich 2007]; 0.1 mM for 2-(2,4-dichlorophenoxy)-5-(2H-tetrazol-5-yl)phenol [Freundlich 2007]; 0.000035 mM for (5Z)-5-[(3,4-dihydroxyphenyl)methylidene]-3-phenyl-2-thioxo-1,3-thiazolidin-4-one [Kumar 2007]; 0.00087 mM for (5Z)-5-[[5-(2,3-dichlorophenyl)furan-2-yl]methylidene]-2-thioxo-1,3-thiazolidin-4-one [Kumar 2007]; 0.00098 mM for (5Z)-5-[[5-(3,4-dichlorophenyl)furan-2-yl]methylidene]-2-thioxo-1,3-thiazolidin-4-one [Kumar 2007]; 0.0017 mM for (5Z)-5-[[5-(3-chlorophenyl)furan-2-yl]methylidene]-2-thioxo-1,3-thiazolidin-4-one [Kumar 2007]; 0.006 mM for (5Z)-5-[[5-(2,5-dichlorophenyl)furan-2-yl]methylidene]-2-thioxo-1,3-thiazolidin-4-one [Kumar 2007]; 0.0061 mM for (5Z)-5-[[5-(3,5-dichlorophenyl)furan-2-yl]methylidene]-2-thioxo-1,3-thiazolidin-4-one [Kumar 2007]; 0.0065 mM for 6-[(5Z)-5-([4-[(4-chlorobenzyl)oxy]-3-methoxyphenyl]methylidene)-4-oxo-2-thioxo-1,3-thiazolidin-3-yl]hexanoic acid [Kumar 2007]; 0.007 mM for 6-[(5Z)-5-[[4-(hexyloxy)-3-methoxyphenyl]methylidene]-4-oxo-2-thioxo-1,3-thiazolidin-3-yl]hexanoic acid [Kumar 2007]; 0.01 mM for (5Z)-5-[(3-hydroxy-5-methoxyphenyl)methylidene]-3-(4-hydroxyphenyl)-2-thioxo-1,3-thiazolidin-4-one [Kumar 2007]; 0.0125 mM for 4-[(Z)-[3-(4-methoxyphenyl)-4-oxo-2-thioxo-1,3-thiazolidin-5-ylidene]methyl]benzaldehyde [Kumar 2007]; 0.02 mM for 3-[5-[(Z)-[4-oxo-2-thioxo-3-[3-(trifluoromethyl)phenyl]-1,3-thiazolidin-5-ylidene]methyl]furan-2-yl]benzoic acid [Kumar 2007]; 0.025 mM for (5Z)-5-[(2,4-dichlorophenyl)methylidene]-3-(4-hydroxyphenyl)-2-thioxo-1,3-thiazolidin-4-one [Kumar 2007]; 0.025 mM for (5Z)-5-[[4-(dimethylamino)phenyl]methylidene]-3-(4-hydroxyphenyl)-2-thioxo-1,3-thiazolidin-4-one [Kumar 2007]
IC50 in Plasmodium falciparum: 0.0285 mM for (5Z)-5-[[5-(3-chloro-4-methylphenyl)furan-2-yl]methylidene]-2-thioxo-1,3-thiazolidin-4-one [Kumar 2007]; 0.03 mM for (5Z)-5-[(4-hydroxy-3-methoxyphenyl)methylidene]-3-(4-hydroxyphenyl)-2-thioxo-1,3-thiazolidin-4-one [Kumar 2007]; 0.03025 mM for (5Z)-5-[[5-(3-chlorophenyl)furan-2-yl]methylidene]-3-methyl-2-thioxo-1,3-thiazolidin-4-one [Kumar 2007]; 0.035 mM for (5Z)-5-[[5-(2-chlorophenyl)furan-2-yl]methylidene]-2-thioxo-1,3-thiazolidin-4-one [Kumar 2007]; 0.045 mM for 6-[(5Z)-5-[(3-methoxy-4-propoxyphenyl)methylidene]-4-oxo-2-thioxo-1,3-thiazolidin-3-yl]hexanoic acid [Kumar 2007]; 0.05 mM for 2-[(3-chlorophenyl)sulfanyl]-N-(1,2,3,4-tetrahydronaphthalen-1-yl)quinoline-4-carboxamide [Kumar 2007]; 0.05 mM for (5Z)-3-[4-(diethylamino)phenyl]-5-[(4-methoxyphenyl)methylidene]-2-thioxo-1,3-thiazolidin-4-one [Kumar 2007]; 0.05 mM for (5Z)-5-(anthracen-9-ylmethylidene)-3-(4-methoxyphenyl)-2-thioxo-1,3-thiazolidin-4-one (insoluble above 0.05 mM) [Kumar 2007]; 0.052 mM for N-(4-chlorobenzyl)-2-[(4-chlorobenzyl)sulfanyl]quinazolin-4-amine [Kumar 2007]; 0.06 mM for 2-(5-chlorothiophen-2-yl)-N-[2-(1,2,3,4-tetrahydronaphthalen-1-yl)ethyl]quinoline-4-carboxamide [Kumar 2007]; 0.06 mM for N-(5-chloro-2-methoxyphenyl)-2-(5-chlorothiophen-2-yl)quinoline-4-carboxamide [Kumar 2007]; 0.09858 mM for (5Z)-5-[(4-methoxynaphthalen-1-yl)methylidene]-3-(4-methoxyphenyl)-2-thioxo-1,3-thiazolidin-4-one (insoluble above 0.05 mM) [Kumar 2007]; 0.1 mM for 2-(dimethylamino)ethyl 3-[(5Z)-5-[(2,4-dichlorophenyl)methylidene]-4-oxo-2-thioxo-1,3-thiazolidin-3-yl]propanoate (IC50 above 0.1 mM) [Kumar 2007]; 0.1 mM for 2-(dimethylamino)ethyl 6-[(5Z)-4-oxo-5-(phenylmethylidene)-2-thioxo-1,3-thiazolidin-3-yl]hexanoate (IC50 above 0.1 mM) [Kumar 2007]; 0.1 mM for (5Z)-5-[[5-(3,4-dichlorophenyl)furan-2-yl]methylidene]-3-methyl-2-thioxo-1,3-thiazolidin-4-one (IC50 above 0.1 mM) [Kumar 2007]; 0.1 mM for (5Z)-3-(3-chlorophenyl)-5-[[5-(4-chlorophenyl)furan-2-yl]methylidene]-2-thioxo-1,3-thiazolidin-4-one (IC50 above 0.1 mM) [Kumar 2007]; 0.1 mM for (5Z)-3-(3-fluorophenyl)-5-(furan-2-ylmethylidene)-2-thioxo-1,3-thiazolidin-4-one (IC50 above 0.1 mM) [Kumar 2007]; 0.1 mM for (5Z)-3-(4-fluorophenyl)-5-[(3-hydroxyphenyl)methylidene]-2-thioxo-1,3-thiazolidin-4-one (IC50 above 0.1 mM) [Kumar 2007]; 0.1 mM for (5Z)-3-(4-methoxyphenyl)-5-(phenylmethylidene)-2-thioxo-1,3-thiazolidin-4-one (IC50 above 0.1 mM) [Kumar 2007]; 0.1 mM for (5Z)-3-(4-methoxyphenyl)-5-[(4-methoxyphenyl)methylidene]-2-thioxo-1,3-thiazolidin-4-one (IC50 above 0.1 mM) [Kumar 2007]
IC50 in Plasmodium falciparum: 0.1 mM for (5Z)-3-(4-methoxyphenyl)-5-[[4-(1-methylethyl)phenyl]methylidene]-2-thioxo-1,3-thiazolidin-4-one (IC50 above 0.1 mM) [Kumar 2007]; 0.1 mM for (5Z)-5-[(3,5-dichloro-4-hydroxyphenyl)methylidene]-3-ethyl-2-thioxo-1,3-thiazolidin-4-one (IC50 above 0.1 mM) [Kumar 2007]; 0.1 mM for (5Z)-5-[(3-hydroxyphenyl)methylidene]-3-phenyl-2-thioxo-1,3-thiazolidin-4-one (IC50 above 0.1 mM) [Kumar 2007]; 0.1 mM for (5Z)-5-[[4-(diethylamino)-2-hydroxyphenyl]methylidene]-3-ethyl-2-thioxo-1,3-thiazolidin-4-one (IC50 above 0.1 mM) [Kumar 2007]; 0.1 mM for (5Z)-5-[[4-(dimethylamino)phenyl]methylidene]-3-(4-methoxyphenyl)-2-thioxo-1,3-thiazolidin-4-one (IC50 above 0.1 mM) [Kumar 2007]; 0.1 mM for (5Z)-3-(3-chlorophenyl)-5-[[5-(3-chlorophenyl)furan-2-yl]methylidene]-2-thioxo-1,3-thiazolidin-4-one (IC50 above 0.1 mM) [Kumar 2007]; 0.1 mM for 6-[(5Z)-5-[[4-(1-methylethyl)phenyl]methylidene]-4-oxo-2-thioxo-1,3-thiazolidin-3-yl]hexanoic acid (IC50 above 0.1 mM) [Kumar 2007]; 0.1 mM for 6-[(5Z)-5-[[4-(benzyloxy)-3-methylphenyl]methylidene]-4-oxo-2-thioxo-1,3-thiazolidin-3-yl]hexanoic acid (IC50 above 0.1 mM) [Kumar 2007]; 0.1 mM for 6-[(5Z)-5-[[3-methoxy-4-(pentyloxy)phenyl]methylidene]-4-oxo-2-thioxo-1,3-thiazolidin-3-yl]hexanoic acid (IC50 above 0.1 mM) [Kumar 2007]; 0.1 mM for methyl 6-[(5Z)-5-[(4-chlorophenyl)methylidene]-4-oxo-2-thioxo-1,3-thiazolidin-3-yl]hexanoate (IC50 above 0.1 mM) [Kumar 2007]; 0.1 mM for methyl 6-[(5Z)-5-[(3-hydroxyphenyl)methylidene]-4-oxo-2-thioxo-1,3-thiazolidin-3-yl]hexanoate (IC50 above 0.1 mM) [Kumar 2007]; 0.1 mM for methyl 6-[(5Z)-5-[(4-ethylphenyl)methylidene]-4-oxo-2-thioxo-1,3-thiazolidin-3-yl]hexanoate (IC50 above 0.1 mM) [Kumar 2007]; 0.000013 mM for 5-([[2-(4-chlorophenyl)ethyl]amino]methyl)-2-[2-(dimethylamino)-4-ethylphenoxy]phenol (predicted IC50) [Frecer 2009]; 0.000014 mM for 5-([[2-(4-chlorophenyl)ethyl]amino]methyl)-2-[2-ethyl-4-(sulfanylmethyl)phenoxy]phenol (predicted IC50) [Frecer 2009]; 0.000022 mM for 5-cyclohexyl-2-[2-(methylamino)-4-propylphenoxy]phenol (predicted IC50) [Frecer 2009]; 0.00003 mM for 5-[[(2,3-dihydro-1-benzofuran-6-ylmethyl)amino]methyl]-2-[2-methyl-4-(methylamino)phenoxy]phenol (predicted IC50) [Frecer 2009]; 0.000037 mM for 2-[2-(dimethylamino)-4-sulfanylphenoxy]-5-[[(2-phenylethyl)amino]methyl]phenol (predicted IC50) [Frecer 2009]; 0.00004 mM for [4-[4-([[2-(4-chlorophenyl)ethyl]amino]methyl)-2-hydroxyphenoxy]-3-(methylamino)phenyl]methanaminium (predicted IC50) [Frecer 2009]
IC50 in Plasmodium falciparum: 0.000042 mM for 5-[(benzylamino)methyl]-2-[2-(dimethylamino)-4-ethylphenoxy]phenol (predicted IC50) [Frecer 2009]; 0.00005 mM for 4-[4-[(benzylamino)methyl]-2-hydroxyphenoxy]-3-chlorobenzonitrile (predicted IC50) [Frecer 2009]; 0.000055 mM for 2-(4-[[(2,3-dihydro-1-benzofuran-6-ylmethyl)amino]methyl]-2-hydroxyphenoxy)-5-methylbenzonitrile (predicted IC50) [Frecer 2009]; 0.0000017 mM for artesunate (control) [Morde 2009]; 0.0000087 mM for Chloroquine (control) [Morde 2009]; 0.000057 mM for 1-[3-chloro-4-(4-chloro-2-hydroxyphenoxy)phenyl]propane-1,2-dione (compound of training and test sets for the CoMFA and CoMSIA studies) [Morde 2009]; 0.00012 mM for 3-chloro-4-(4-chloro-2-hydroxyphenoxy)benzamide (compound of training and test sets for the CoMFA and CoMSIA studies) [Morde 2009]; 0.00012 mM for 3-chloro-4-(4-chloro-2-hydroxyphenoxy)benzonitrile (compound of training and test sets for the CoMFA and CoMSIA studies) [Morde 2009]; 0.00014 mM for 5-chloro-2-[2-chloro-4-[(trifluoromethyl)sulfonyl]phenoxy]phenol (compound of training and test sets for the CoMFA and CoMSIA studies) [Morde 2009]; 0.00016 mM for 2-[3-chloro-4-(4-chloro-2-hydroxyphenoxy)phenyl]-2-oxoacetamide (compound of training and test sets for the CoMFA and CoMSIA studies) [Morde 2009]; 0.00017 mM for 1-[3-chloro-4-(4-chloro-2-hydroxyphenoxy)phenyl]-2-phenylethane-1,2-dione (compound of training and test sets for the CoMFA and CoMSIA studies) [Morde 2009]; 0.00018 mM for 5-chloro-2-(2-chloro-4-nitrophenoxy)phenol (compound of training and test sets for the CoMFA and CoMSIA studies) [Morde 2009]; 0.00019 mM for [3-chloro-4-(4-chloro-2-hydroxyphenoxy)phenyl]acetonitrile (compound of training and test sets for the CoMFA and CoMSIA studies) [Morde 2009]; 0.0002 mM for 5-chloro-2-(2,4-dichlorophenoxy)phenol (compound of training and test sets for the CoMFA and CoMSIA studies) [Morde 2009]; 0.0002 mM for 5-chloro-2-(2-chloro-4-morpholin-4-ylphenoxy)phenol (compound of training and test sets for the CoMFA and CoMSIA studies) [Morde 2009]; 0.00022 mM for 5-chloro-2-(2-chloro-4-hydroxyphenoxy)phenol (compound of training and test sets for the CoMFA and CoMSIA studies) [Morde 2009]; 0.00025 mM for 5-chloro-2-[2-chloro-4-(morpholin-4-ylcarbonyl)phenoxy]phenol (compound of training and test sets for the CoMFA and CoMSIA studies) [Morde 2009]; 0.00031 mM for 5-chloro-2-[2-chloro-4-(methylamino)phenoxy]phenol (compound of training and test sets for the CoMFA and CoMSIA studies) [Morde 2009]
IC50 in Plasmodium falciparum: 0.00036 mM for 2-(4-amino-2-chlorophenoxy)-5-chlorophenol (compound of training and test sets for the CoMFA and CoMSIA studies) [Morde 2009]; 0.00038 mM for 3-chloro-4-(4-chloro-2-hydroxyphenoxy)benzaldehyde (compound of training and test sets for the CoMFA and CoMSIA studies) [Morde 2009]; 0.000413 mM for 5-chloro-2-[2-chloro-4-(1H-tetrazol-5-yl)phenoxy]phenol (compound of training and test sets for the CoMFA and CoMSIA studies) [Morde 2009]; 0.00046 mM for 5-chloro-2-[2-chloro-4-(dimethylamino)phenoxy]phenol (compound of training and test sets for the CoMFA and CoMSIA studies) [Morde 2009]; 0.00055 mM for 3-chloro-4-(4-chloro-2-hydroxyphenoxy)benzoic acid (compound of training and test sets for the CoMFA and CoMSIA studies) [Morde 2009]; 0.00056 mM for 3-chloro-4-(4-chloro-2-hydroxyphenoxy)benzoic acid (compound of training and test sets for the CoMFA and CoMSIA studies) [Morde 2009]; 0.00059 mM for 5-chloro-2-[2-chloro-4-(naphthalen-1-ylsulfonyl)phenoxy]phenol (compound of training and test sets for the CoMFA and CoMSIA studies) [Morde 2009]; 0.00068 mM for 5-chloro-2-(2-chloro-4-piperidin-1-ylphenoxy)phenol (compound of training and test sets for the CoMFA and CoMSIA studies) [Morde 2009]; 0.0007 mM for 5-chloro-2-[2-chloro-4-(chloromethyl)phenoxy]phenol (compound of training and test sets for the CoMFA and CoMSIA studies) [Morde 2009]; 0.0008 mM for 5-chloro-2-[2-chloro-4-(hydroxymethyl)phenoxy]phenol (compound of training and test sets for the CoMFA and CoMSIA studies) [Morde 2009]; 0.00081 mM for 5-chloro-2-(2-chloro-4-pyrrolidin-1-ylphenoxy)phenol (compound of training and test sets for the CoMFA and CoMSIA studies) [Morde 2009]; 0.0012 mM for 3-chloro-4-(4-chloro-2-hydroxyphenoxy)-N-hydroxybenzamide (compound of training and test sets for the CoMFA and CoMSIA studies) [Morde 2009]; 0.0025 mM for 5-chloro-2-(2-[[(2-phenylethyl)amino]methyl]phenoxy)phenol (compound of training and test sets for the CoMFA and CoMSIA studies) [Morde 2009]; 0.003 mM for 2-[4-(benzylamino)-2-chlorophenoxy]-5-chlorophenol (compound of training and test sets for the CoMFA and CoMSIA studies) [Morde 2009]; 0.0033 mM for 2-(2-[(benzylamino)methyl]-4-chlorophenoxy)-5-chlorophenol (compound of training and test sets for the CoMFA and CoMSIA studies) [Morde 2009]; 0.0046 mM for N-[(1E)-(3,4-dimethoxyphenyl)methylidene]-4-phenyl-1,3-thiazol-2-amine (experimental value of newly synthesized compound based on in silico prediction) [Morde 2009]; 0.0061 mM for 5-chloro-2-[4-chloro-2-[(4-phenylpiperazin-1-yl)methyl]phenoxy]phenol (compound of training and test sets for the CoMFA and CoMSIA studies) [Morde 2009]
IC50 in Plasmodium falciparum: 0.007 mM for 2-(2-aminophenoxy)-5-chlorophenol (compound of training and test sets for the CoMFA and CoMSIA studies) [Morde 2009]; 0.007 mM for N-[(1E)-(3-nitrophenyl)methylidene]-4-phenyl-1,3-thiazol-2-amine (experimental value of newly synthesized compound based on in silico prediction) [Morde 2009]; 0.0072 mM for 5-chloro-2-(4-chloro-2-[1-[(4-chlorobenzyl)amino]-1-methylethyl]phenoxy)phenol (compound of training and test sets for the CoMFA and CoMSIA studies) [Morde 2009]; 0.009 mM for 5-chloro-2-(4-chloro-2-[[(2,3-dihydro-1-benzofuran-5-ylmethyl)amino]methyl]phenoxy)phenol (compound of training and test sets for the CoMFA and CoMSIA studies) [Morde 2009]; 0.01 mM for 2-[(E)-[(4-phenyl-1,3-thiazol-2-yl)imino]methyl]phenol (above 0.010 mM, experimental value of newly synthesized compound based on in silico prediction) [Morde 2009]; 0.01 mM for 2-[(E)-[(5-methyl-4-phenyl-1,3-thiazol-2-yl)imino]methyl]phenol (above 0.010 mM, experimental value of newly synthesized compound based on in silico prediction) [Morde 2009]; 0.01 mM for 4-[(E)-[(4-phenyl-1,3-thiazol-2-yl)imino]methyl]phenol (above 0.010 mM, experimental value of newly synthesized compound based on in silico prediction) [Morde 2009]; 0.01 mM for 4-[(E)-[(5-methyl-4-phenyl-1,3-thiazol-2-yl)imino]methyl]phenol (above 0.010 mM, experimental value of newly synthesized compound based on in silico prediction) [Morde 2009]; 0.01 mM for 5-methyl-N-[(1E)-(3-nitrophenyl)methylidene]-4-phenyl-1,3-thiazol-2-amine (above 0.010 mM, experimental value of newly synthesized compound based on in silico prediction) [Morde 2009]; 0.01 mM for N-[(1E)-(2-chlorophenyl)methylidene]-4-phenyl-1,3-thiazol-2-amine (above 0.010 mM, experimental value of newly synthesized compound based on in silico prediction) [Morde 2009]; 0.01 mM for N-[(1E)-(2-chlorophenyl)methylidene]-5-methyl-4-phenyl-1,3-thiazol-2-amine (above 0.010 mM, experimental value of newly synthesized compound based on in silico prediction) [Morde 2009]; 0.01 mM for N-[(1E)-(3,4-dimethoxyphenyl)methylidene]-5-methyl-4-phenyl-1,3-thiazol-2-amine (above 0.010 mM, experimental value of newly synthesized compound based on in silico prediction) [Morde 2009]; 0.01 mM for 2-[2-[(benzylamino)methyl]phenoxy]-5-chlorophenol (compound of training and test sets for the CoMFA and CoMSIA studies) [Morde 2009]; 0.011 mM for 5-chloro-2-[2-[(naphthalen-1-ylamino)methyl]phenoxy]phenol (compound of training and test sets for the CoMFA and CoMSIA studies) [Morde 2009]
IC50 in Plasmodium falciparum: 0.015 mM for N-[5-chloro-2-(4-chloro-2-hydroxyphenoxy)benzyl]benzenesulfonamide (compound of training and test sets for the CoMFA and CoMSIA studies) [Morde 2009]; 0.018 mM for N-[5-chloro-2-(4-chloro-2-hydroxyphenoxy)benzyl]benzamide (compound of training and test sets for the CoMFA and CoMSIA studies) [Morde 2009]; 0.019 mM for 5-chloro-2-[4-chloro-2-[(dimethylamino)methyl]phenoxy]phenol (compound of training and test sets for the CoMFA and CoMSIA studies) [Morde 2009]; 0.022 mM for 5-chloro-2-(4-chloro-2-[[(4-chlorobenzyl)(methyl)amino]methyl]phenoxy)phenol (compound of training and test sets for the CoMFA and CoMSIA studies) [Morde 2009]; 0.027 mM for 5-chloro-2-(4-chloro-2-[1-[(4-chlorobenzyl)(methyl)amino]-1-methylethyl]phenoxy)phenol (compound of training and test sets for the CoMFA and CoMSIA studies) [Morde 2009]; 0.027 mM for 5-chloro-2-[4-chloro-2-[(methylamino)methyl]phenoxy]phenol (compound of training and test sets for the CoMFA and CoMSIA studies) [Morde 2009]; 0.028 mM for N-(4-chlorobenzyl)-N-[5-chloro-2-(4-chloro-2-hydroxyphenoxy)benzyl]acetamide (compound of training and test sets for the CoMFA and CoMSIA studies) [Morde 2009]; 0.035 mM for 5-chloro-2-(2-[[(4-chlorobenzyl)amino]methyl]phenoxy)phenol (compound of training and test sets for the CoMFA and CoMSIA studies) [Morde 2009]; 0.046 mM for 5-chloro-2-[2-[(naphthalen-2-ylamino)methyl]phenoxy]phenol (compound of training and test sets for the CoMFA and CoMSIA studies) [Morde 2009]; 0.000073 mM for triclosan (pH 7.5, 25°C) [Kapoor 2009]; 0.00011 mM for 2-(2'-amino-4'-chloro-phenoxy)-5-chloro-phenol (pH 7.5, 25°C) [Kapoor 2009]; 0.000229 mM for 5-chloro-2-(4'-chloro-2'-nitro-phenoxy)-phenol (pH 7.5, 25°C) [Kapoor 2009]; 0.01 mM for 4-chloro-1-(4-chloro-2-methoxyphenoxy)-2-nitrobenzene (pH 7.5, 25°C) [Kapoor 2009]; 0.0122 mM for N-[5-chloro-2-(4-chloro-2-methoxyphenoxy)phenyl]acetamide (pH 7.5, 25°C) [Kapoor 2009]; 0.015 mM for 5-chloro-2-(4-chloro-2-methoxyphenoxy)aniline (pH 7.5, 25°C) [Kapoor 2009]; 0.02 mM for 5-chloro-2-[4-chloro-2-(prop-1-en-2-ylamino)phenoxy]phenol (pH 7.5, 25°C) [Kapoor 2009]; 0.0224 mM for 4-[5-chloro-2-(4-chloro-2-hydroxyphenoxy)phenyl]amino-4-oxobutanoic acid (pH 7.5, 25°C) [Kapoor 2009]; 0.0242 mM for 4-[5-chloro-2-(4-chloro-2-methoxyphenoxy)phenyl]amino-4-oxobutanoic acid (pH 7.5, 25°C) [Kapoor 2009]; 0.026 mM for 5-[5-chloro-2-(4-chloro-2-hydroxyphenoxy)phenyl]amino-5-oxopentanoic acid (pH 7.5, 25°C) [Kapoor 2009]; 0.0286 mM for 5-[5-chloro-2-(4-chloro-2-methoxyphenoxy)phenyl]amino-5-oxopentanoic acid (pH 7.5, 25°C) [Kapoor 2009]
IC50 in Plasmodium falciparum: 0.0293 mM for 6-[5-chloro-2-(4-chloro-2-hydroxyphenoxy)phenyl]amino-6-oxohexanoic acid (pH 7.5, 25°C) [Kapoor 2009]; 0.0303 mM for 6-[5-chloro-2-(4-chloro-2-methoxyphenoxy)phenyl]amino-6-oxohexanoic acid (pH 7.5, 25°C) [Kapoor 2009]; 0.00014 mM for (5Z)-5-[(5,6-dihydroxy-1,6-dihydropyridazin-3-yl)methylidene]-2-thioxo-3-(3,4,5-trimethylcyclohex-1-en-1-yl)-1,3-thiazolidin-4-one (predicted value, pH not specified in the publication, temperature not specified in the publication) [Neves 2013]; 0.00016 mM for (5Z)-3-[3-chloro-4-(2-methylprop-1-en-1-yl)phenyl]-5-[(5,6-dihydroxy-1,6-dihydropyridazin-3-yl)methylidene]-2-thioxo-1,3-thiazolidin-4-one (predicted value, pH not specified in the publication, temperature not specified in the publication) [Neves 2013]; 0.00017 mM for (5Z)-5-[(5,6-dihydroxy-1,6-dihydropyridazin-3-yl)methylidene]-3-(7-ethenyl-2,3-dihydro-1H-inden-5-yl)-2-thioxo-1,3-thiazolidin-4-one (predicted value, pH not specified in the publication, temperature not specified in the publication) [Neves 2013]; 0.00011 mM for 2-(2-amino-4-chlorophenoxy)-5-chlorophenol (pH not specified in the publication, temperature not specified in the publication) [Maity 2010]; 0.00028 mM for 3-hydroxy-4-phenoxybenzaldehyde (pH not specified in the publication, temperature not specified in the publication) [Maity 2010]; 0.00038 mM for 4-(2,4-dichlorophenoxy)-3-hydroxybenzaldehyde (pH not specified in the publication, temperature not specified in the publication) [Maity 2010]; 0.000089 mM for triclosan (pH not specified in the publication, temperature not specified in the publication) [Banerjee 2011]; 0.000115 mM for 3-bromo-N-(4-fluorobenzyl)-1-benzothiophene-2-carboxamide (pH not specified in the publication, temperature not specified in the publication) [Banerjee 2011]; 0.000463 mM for 3-bromo-N-[4-(trifluoromethyl)benzyl]-1-benzothiophene-2-carboxamide (pH not specified in the publication, temperature not specified in the publication) [Banerjee 2011]; 0.000033 mM for triclosan (mutant A372V, pH not specified in the publication, temperature not specified in the publication) [Maity 2011]; 0.000035 mM for triclosan (mutant A372M, pH not specified in the publication, temperature not specified in the publication) [Maity 2011]; 0.000066 mM for triclosan (wild-type, pH not specified in the publication, temperature not specified in the publication) [Maity 2011]; 0.000066 mM for triclosan (mutant K316A, pH not specified in the publication, temperature not specified in the publication) [Maity 2011]
IC50 in Plasmodium falciparum: 0.00005 mM for triclosan (pH and temperature not specified in the publication) [Belluti 2013]; 0.000038 mM for 2-(2,4-dichlorophenoxy)-5-[(4-fluorophenyl)methyl]phenol (pH and temperature not specified in the publication) [Owono Owono 2015]; 0.000071 mM for 2-(2,4-dichlorophenoxy)-5-(2-phenylethyl)phenol (pH and temperature not specified in the publication) [Owono Owono 2015]; 0.000073 mM for 5-chloro-2-(2,4-dichlorophenoxy)phenol (pH and temperature not specified in the publication) [Owono Owono 2015]; 0.000076 mM for 2-(2,4-dichlorophenoxy)-5-(3-phenylpropyl)phenol (pH and temperature not specified in the publication) [Owono Owono 2015]; 0.00011 mM for 2-(2,4-dichlorophenoxy)-5-ethylphenol (pH and temperature not specified in the publication) [Owono Owono 2015]; 0.00012 mM for 2-(2,4-dichlorophenoxy)-5-(3-methylbutyl)phenol (pH and temperature not specified in the publication) [Owono Owono 2015]; 0.00018 mM for 2-(2,4-dichlorophenoxy)-5-(2-methylpropyl)phenol (pH and temperature not specified in the publication) [Owono Owono 2015]; 0.0002 mM for 2-(2,4-dichlorophenoxy)-5-methylphenol (pH and temperature not specified in the publication) [Owono Owono 2015]; 0.00021 mM for 2-(2,4-dichlorophenoxy)-5-propylphenol (pH and temperature not specified in the publication) [Owono Owono 2015]; 0.00023 mM for 2-(2,4-dichlorophenoxy)-5-[(3-methylphenyl)methyl]phenol (pH and temperature not specified in the publication) [Owono Owono 2015]; 0.00029 mM for 2-(2,4-dichlorophenoxy)-5-(2-methylbutyl)phenol (pH and temperature not specified in the publication) [Owono Owono 2015]; 0.00041 mM for 3-chloro-4-[2-hydroxy-4-[(2-methylphenyl)methyl]phenoxy]benzonitrile (pH and temperature not specified in the publication) [Owono Owono 2015]; 0.00044 mM for 2-(2,4-dichlorophenoxy)-5-(4-phenylbutyl)phenol (pH and temperature not specified in the publication) [Owono Owono 2015]; 0.00044 mM for 2-(2,4-dichlorophenoxy)-5-[(2-methylphenyl)methyl]phenol (pH and temperature not specified in the publication) [Owono Owono 2015]; 0.00048 mM for 5-butyl-2-(2,4-dichlorophenoxy)phenol (pH and temperature not specified in the publication) [Owono Owono 2015]; 0.00053 mM for 5-(cyclohexylmethyl)-2-(2,4-dichlorophenoxy)phenol (pH and temperature not specified in the publication) [Owono Owono 2015]; 0.00053 mM for 3-chloro-4-[2-hydroxy-4-[(pyridin-4-yl)methyl]phenoxy]benzonitrile (pH and temperature not specified in the publication) [Owono Owono 2015]; 0.00064 mM for 2-(2,4-dichlorophenoxy)-5-[(pyridin-2-yl)methyl]phenol (pH and temperature not specified in the publication) [Owono Owono 2015]
IC50 in Plasmodium falciparum: 0.00084 mM for 2-(2,4-dichlorophenoxy)-5-[(pyridin-3-yl)methyl]phenol (pH and temperature not specified in the publication) [Owono Owono 2015]
KM in Plasmodium falciparum: 0.033 mM for NADH [Kapoor 2001]; 0.165 mM for crotonyl-CoA [Kapoor 2001]; 0.033 mM for NADH (25°C, pH 7.4) [Kapoor 2004b]; 0.16 mM for trans-but-2-enoyl-[acyl-carrier protein] (25°C, pH 7.4) [Kapoor 2004b]; 0.063 mM for crotonyl-CoA (pH 7.5, 25°C) [de Medeiros 2011]; 0.085 mM for NADH (pH 7.5, 25°C) [de Medeiros 2011]
kcat in Plasmodium falciparum: 1.62 s-1 for trans-but-2-enoyl-[acyl-carrier protein] (25°C, pH 7.4) [Kapoor 2004b]; 6.2 s-1 for crotonyl-CoA (pH 7.5, 25°C) [de Medeiros 2011]
kcat/KM in Plasmodium falciparum: 73 mM-1 s-1 for NADH (pH 7.5, 25°C) [de Medeiros 2011]; 98 mM-1 s-1 for crotonyl-CoA (pH 7.5, 25°C) [de Medeiros 2011]
Function in Plasmodium falciparum: physiological function (PfENR reduces the trans-2 enoyl bond of enoyl-ACP substrates to saturated acyl-ACPs and plays a crucial role in completing the successive rounds of fatty acid elongation) [Kapoor 2009]
Variants in Plasmodium falciparum: A217G (55% of wild-type kcat) [Kapoor 2004b]; A217V (74% of wild-type kcat) [Kapoor 2004b]; F368A (no activity) [Kapoor 2004b]; F368I (65% of wild-type kcat) [Kapoor 2004b]; M281A (no activity) [Kapoor 2004b]; M281T (68% of wild-type kcat) [Kapoor 2004b]; N218A (no activity) [Kapoor 2004b]; N218D (93% of wild-type kcat) [Kapoor 2004b]; A372M (mutation increases the affinity of the enzyme towards triclosan to almost double) [Maity 2011]; A372V (mutation increases the affinity of the enzyme towards triclosan to almost double) [Maity 2011]; A372V/K316A (enzymatically inactive) [Maity 2011]; A372V/K316E (enzymatically inactive) [Maity 2011]; D370A (enzymatically inactive) [Maity 2011]; D370K (enzymatically inactive) [Maity 2011]; K316A (no change in affinity to triclosan) [Maity 2011]; K316E (enzymatically inactive) [Maity 2011]; K316I (enzymatically inactive) [Maity 2011]

References:
[Kapoor 2001] Kapoor, M.; Jamal Dar, M.; Surolia, A.; Surolia, N. Kinetic determinants of the interaction of enoyl-ACP reductase from Plasmodium falciparum with its substrates and inhibitors (2001), Biochem. Biophys. Res. Commun., 289, 832-837.
[Kapoor 2004b] Kapoor, M.; Gopalakrishnapai, J.; Surolia, N.; Surolia, A. Mutational analysis of the triclosan-binding region of enoyl-ACP (acyl-carrier protein) reductase from Plasmodium falciparum (2004), Biochem. J., 381, 735-741.
[Chhibber 2006] Chhibber, M.; Kumar, G.; Parasuraman, P.; Ramya, T.N.; Surolia, N.; Surolia, A. Novel diphenyl ethers: design, docking studies, synthesis and inhibition of enoyl ACP reductase of Escherichia coli and Escherichia coli (2006), Bioorg. Med. Chem., 14, 8086-8098.
[Tasdemir 2006] Tasdemir, D.; Lack, G.; Brun, R.; Rueedi, P.; Scapozza, L.; Perozzo, R. Inhibition of Plasmodium falciparum fatty acid biosynthesis: evaluation of FabG, FabZ, and FabI as drug targets for flavonoids (2006), J. Med. Chem., 49, 3345-3353.
[Freundlich 2007] Freundlich, J.S.; Wang, F.; Tsai, H.C.; Kuo, M.; Shieh, H.M.; Anderson, J.W.; Nkrumah, L.J.; Valderramos, J.C.; Yu, M.; Kumar, T.R.; Valderramos, S.G.; Jacobs, W.R.; Schiehser, G.A.; Jacobus, D.P.; Fidock, D.A.; Sacchettini, J.C. X-ray structural analysis of Plasmodium falciparum enoyl acyl carrier protein reductase as a pathway toward the optimization of triclosan antimalarial efficacy (2007), J. Biol. Chem., 282, 25436-25444.
[Kumar 2007] Kumar, G.; Parasuraman, P.; Sharma, S.K.; Banerjee, T.; Karmodiya, K.; Surolia, N.; Surolia, A. Discovery of a rhodanine class of compounds as inhibitors of Plasmodium falciparum enoyl-acyl carrier protein reductase (2007), J. Med. Chem., 50, 2665-2675.
[Banerjee 2008] Banerjee, T.; Sharma, S.K.; Surolia, N.; Surolia, A. Epigallocatechin gallate is a slow-tight binding inhibitor of enoyl-ACP reductase from Plasmodium falciparum (2008), Biochem. Biophys. Res. Commun., 377, 1238-1242.
[Frecer 2009] Frecer, V.; Megnassan, E.; Miertus, S. Design and in silico screening of combinatorial library of antimalarial analogs of triclosan inhibiting Plasmodium falciparum enoyl-acyl carrier protein reductase (2009), Eur. J. Med. Chem., 44, 3009-3019.
[Morde 2009] Morde, V.A.; Shaikh, M.S.; Pissurlenkar, R.R.; Coutinho, E.C. Molecular modeling studies, synthesis, and biological evaluation of Plasmodium falciparum enoyl-acyl carrier protein reductase (PfENR) inhibitors (2009), Mol. Divers., 13, 501-517.
[Kapoor 2009] Kapoor, N.; Banerjee, T.; Babu, P.; Maity, K.; Surolia, N.; Surolia, A. Design, development, synthesis, and docking analysis of 2-substituted triclosan analogs as inhibitors for Plasmodium falciparum enoyl-ACP reductase (2009), IUBMB Life, 61, 1083-1091.
[Neves 2013] Neves, B.J.; Bueno, R.V.; Braga, R.C.; Andrade, C.H. Discovery of new potential hits of Plasmodium falciparum enoyl-ACP reductase through ligand- and structure-based drug design approaches (2013), Bioorg. Med. Chem. Lett., 23, 2436-2441.
[de Medeiros 2011] de Medeiros, P.S.; Ducati, R.G.; Basso, L.A.; Santos, D.S.; da Silva, L.H. Enzyme mechanism and slow-onset inhibition of Plasmodium falciparum enoyl-acyl carrier protein reductase by an inorganic complex (2011), Enzyme Res., 2011, 642758.
[Maity 2010] Maity, K.; Bhargav, S.P.; Sankaran, B.; Surolia, N.; Surolia, A.; Suguna, K. X-ray crystallographic analysis of the complexes of enoyl acyl carrier protein reductase of Plasmodium falciparum with triclosan variants to elucidate the importance of different functional groups in enzyme inhibition (2010), IUBMB Life, 62, 467-476.
[Banerjee 2011] Banerjee, T.; Sharma, S.K.; Kapoor, N.; Dwivedi, V.; Surolia, N.; Surolia, A. Benzothiophene carboxamide derivatives as inhibitors of Plasmodium falciparum enoyl-ACP reductase (2011), IUBMB Life, 63, 1101-1110.
[Maity 2011] Maity, K.; Banerjee, T.; Prabakaran, N.; Surolia, N.; Surolia, A.; Suguna, K. Effect of substrate binding loop mutations on the structure, kinetics, and inhibition of enoyl acyl carrier protein reductase from Plasmodium falciparum (2011), IUBMB Life, 63, 30-41.
[Belluti 2013] Belluti, F.; Perozzo, R.; Lauciello, L.; Colizzi, F.; Kostrewa, D.; Bisi, A.; Gobbi, S.; Rampa, A.; Bolognesi, M.L.; Recanatini, M.; Brun, R.; Scapozza, L.; Cavalli, A. Design, synthesis, and biological and crystallographic evaluation of novel inhibitors of Plasmodium falciparum enoyl-ACP-reductase (PfFabI) (2013), J. Med. Chem., 56, 7516-7526.
[Owono Owono 2015] Owono Owono, L.C.; Ntie-Kang, F.; Keita, M.; Megnassan, E.; Frecer, V.; Miertus, S. Virtually designed triclosan-based inhibitors of enoyl-acyl carrier protein reductase of Mycobacterium tuberculosis and of Plasmodium falciparum (2015), Mol. Inform., 34, 292-307.